Activation of GSDME--mediated pyroptosis by NLRP1 in absence of GSDMD (Human)
GO-CAM causal activity model. Organism: Homo sapiens.
Gene products: CASP3, CASP8, GSDME, NLRP1

Steps, upstream to downstream:
1. molecular condensate scaffold activity, enabled by NLRP1 [PMID 33420033]
   occurs in: cytosol [PMID 17164409]
   part of: NLRP1 inflammasome complex assembly [PMID 33420033]
   is causally upstream of, positive effect (+) step 2 (NLRP1 cysteine-type endopeptidase activator activity) [PMID 33420033]

2. cysteine-type endopeptidase activator activity, enabled by NLRP1 [PMID 33852854, PMID 35594856]
   input: CASP8 [PMID 33852854, PMID 35594856]
   occurs in: cytosol [PMID 17164409]
   part of: NLRP1 inflammasome complex assembly [PMID 33852854, PMID 35594856]
   directly positively regulates (+) step 3 (CASP8 cysteine-type endopeptidase activity) [PMID 33852854, PMID 35594856]

3. cysteine-type endopeptidase activity, enabled by CASP8 [PMID 33852854, PMID 35594856]
   input: CASP3 [PMID 33852854]
   occurs in: cytosol [PMID 17167422]
   part of: protein maturation [PMID 33852854, PMID 35594856]
   directly positively regulates (+) step 4 (CASP3 cysteine-type endopeptidase activity) [PMID 33852854, PMID 35594856]

4. cysteine-type endopeptidase activity, enabled by CASP3 [PMID 33852854, PMID 35594856]
   input: GSDME [PMID 33852854, PMID 35594856]
   occurs in: cytosol [PMID 17167422]
   part of: protein maturation (part of positive regulation of pyroptotic inflammatory response) [PMID 33852854, PMID 35594856]
   directly positively regulates (+) step 5 (GSDME wide pore channel activity) [PMID 33852854, PMID 35594856]

5. wide pore channel activity, enabled by GSDME [PMID 33852854, PMID 35594856]
   occurs in: plasma membrane [PMID 28459430]
   part of: pyroptotic cell death [PMID 33852854, PMID 35594856]